Organism: Homo sapiens

Regulation collected from pathway and interaction resources:
E2F4 (Transcription factor E2F4) regulates transcription of [this gene product] [HTRIdb; PMID 17531812]

Intercellular roles and location: cell surface, plasma membrane, receptor, transmembrane, transporter

Target: SLC4A5
Identifier: Q9BY07
Protein name: Electrogenic sodium bicarbonate cotransporter 4